Disease: Growth retardation, impaired intellectual development, hypotonia, and hepatopathy
KEGG disease H02437
Category: Congenital malformation

Growth retardation, impaired intellectual development, hypotonia, and hepatopathy (GRIDHH) is a prenatal onset syndrome caused by bi-allelic mutations in cytosolic isoleucyl-tRNA synthetase (IARS).

## Genes
  IARS1 (isoleucyl-tRNA synthetase 1)

## Pathways
  Aminoacyl-tRNA biosynthesis (hsa00970)

## Classification
  Human diseases in ICD-11 classification > 20 Developmental anomalies > LD90  Conditions with disorders of intellectual development as a relevant clinical feature

## Cross-references
  ICD-11: LD90.Y
  OMIM: 617093

## References
  Kopajtich R et al. Biallelic IARS Mutations Cause Growth Retardation with Prenatal Onset, Intellectual Disability, Muscular Hypotonia, and Infantile Hepatopathy. Am J Hum Genet 99:414-22 (2016) doi:10.1016/j.ajhg.2016.05.027
  Orenstein N et al. Bi-allelic IARS mutations in a child with intra-uterine growth retardation, neonatal cholestasis, and mild developmental delay. Clin Genet 91:913-917 (2017) doi:10.1111/cge.12930
